COLCA1 (Homo sapiens): relations recorded in Comparative Toxicogenomics Database
This database curates links between chemicals and genes. Its gene-to-gene pairs are inferred by rule, often only because both genes are linked to the same chemical, so the cited papers may not show a direct effect.

COLCA1 is affected by (+)-catechin [PMID 24763279]; 3-methylcholanthrene [PMID 20348232]; N(alpha)-methyl-L-tryptophan [PMID 31054353]; N-Nitrosopyrrolidine [PMID 32234424]; S-(1,2-dichlorovinyl)-L-cysteine [PMID 35811015]; all-trans-retinoic acid [PMID 23724009, 23830798]; benzo[a]pyrene [PMID 27901495]; cadmium dichloride [PMID 26472689]; cyclosporin A [PMID 20106945]; fonofos [PMID 22847954]; formaldehyde [PMID 23649840]; fulvestrant [PMID 31601247]; lipopolysaccharide [PMID 35811015]; parathion [PMID 22847954]; sodium arsenite [PMID 29301061]; terbufos [PMID 22847954]; valproic acid [PMID 29154799].
COLCA1 is in a complex with AHR.